EC 2.7.1.8: glucosamine kinase

Reaction catalysed:
- D-glucosamine + ATP = D-glucosamine 6-phosphate + ADP + H(+)
Comments:
- The enzyme is specific for glucosamine and has only a minor activity with D-glucose.
- Two unrelated enzymes with this activityn have been described.
- One type was studied in the bacterium Vibrio cholerae, where it participates in a chitin degradation pathway.
- The other type has been described from actinobacteria, where it is involved in the incorporation of environmental glucosamine into antibiotic biosynthesis pathways. cf. EC 2.7.1.147.
Class: Transferases (EC 2.-.-.-) > Transferring phosphorus-containing groups (EC 2.7.-.-) > Phosphotransferases with an alcohol group as acceptor (EC 2.7.1.-)
Rhea reactions: D-glucosamine + ATP = D-glucosamine 6-phosphate + ADP + H(+) (RHEA:10948)
Cofactors recorded on its proteins: Mg(2+) (2)

Swiss-Prot proteins (3 in 3 organisms):
- Mycolicibacterium smegmatis (strain ATCC 700084 / mc(2)155) (Mycobacterium smegmatis): MSMEI_5186 (I7FJX8)
- Streptacidiphilus jiangxiensis: SAMN05414137_114149 (A0A1H7TQR5)
- Vibrio cholerae serotype O1 (strain ATCC 39315 / El Tor Inaba N16961): gspK (Q9KUA9)
